Organism: Homo sapiens

Regulation collected from pathway and interaction resources:
PARP1 (Poly [ADP-ribose] polymerase 1) activates [this gene product] [HINT, IntAct, SPIKE; PMID 19779455, 20696768, 35013556, 20932475]
CLK1 (Dual specificity protein kinase CLK1) acts on [this gene product] [HPRD, PhosphoPoint, SPIKE; PMID 15383276, 16713569]
PRKCZ (Protein kinase C zeta type) inhibits [this gene product] [HINT, KEGG, Lit-BM-17, PhosphoSite, SIGNOR; PMID 21624955, 27162139]
SMAD3 (SMAD family member 3) activates [this gene product] [HPRD, Lit-BM-17, Wang; PMID 12904571, 12815042]
AREL1 (Apoptosis-resistant E3 ubiquitin protein ligase 1) inhibits [this gene product] [SIGNOR; PMID 27162139]
Signalling regulators without a cited paper, each inhibits [this gene product]: MAX, MYC [Wang]
Signalling regulators without a cited paper, each activates [this gene product]: TGFB1 [Wang]
Phosphorylation at Ser18 by PRKCZ [PhosphoSite, SIGNOR; PMID 27162139]
Binding partners, no direction known: BARD1 [HPRD, SPIKE; PMID 15383276, 16713569]; CALCOCO2 [HPRD, SPIKE; PMID 16189514, 17145710]; CHD3 [HPRD, SPIKE; PMID 15383276, 16713569]; GADD45G [HPRD, SPIKE; PMID 15383276, 16713569]; GFI1 [HINT, InnateDB; PMID 17636019, 19506020]; HDAC1 [HINT, HPRD; PMID 12904571, 14981544]; HTT [HPRD, IntAct, Lit-BM-17, SPIKE; PMID 15383276, 32814053, 16713569]; IMMT [HPRD, SPIKE; PMID 15383276, 16713569]; IMPDH2 [HPRD, SPIKE; PMID 15383276, 16713569]; IRF7 [HPRD, InnateDB, SPIKE; PMID 15251447]; KPNB1 [HPRD, SPIKE; PMID 15383276, 16713569]; MAGEH1 [HPRD, SPIKE; PMID 15383276, 16713569]; MAP1LC3A [HPRD, SPIKE; PMID 15383276, 16713569]; NEFL [HPRD, SPIKE; PMID 15383276, 16713569]; PRPF40A [HPRD, SPIKE; PMID 15383276, 17145710]; PTN [HPRD, SPIKE; PMID 15383276, 16713569]; SATB1 [HINT, Lit-BM-17; PMID 18408014, 20351170]; SKIL [HPRD, SPIKE; PMID 15231748]; SMAD1 [HINT, HPRD, Lit-BM-17, SPIKE; PMID 12904571, 15231748, 16189514]; SMAD2 [HPRD, Lit-BM-17; PMID 12904571, 12815042]; SMAD7 [HINT, HPRD, Lit-BM-17, SPIKE; PMID 12815042, 15231748]; SNIP1 [HPRD, SPIKE; PMID 15231748]; SUMO2 [HINT, HPRD, Lit-BM-17, SPIKE; PMID 16524884, 19394292, 22578841, 32786267, 15383276, 16713569]; SUMO3 [HPRD, SPIKE; PMID 15383276, 16713569]; TADA3 [HINT, HPRD, IntAct, Lit-BM-17, SPIKE; PMID 33961781, 15383276, 16713569]; TCERG1 [HPRD, SPIKE; PMID 15383276, 16713569]; TP53 [HINT, HPRD, Lit-BM-17, SPIKE; PMID 11388671, 15383276, 16713569]; UBE2I [BioGRID, HINT, Lit-BM-17; PMID 16371476, 12727872, 20696768, 22661230, 21988832]; UBE2K [HPRD, SPIKE; PMID 15383276, 16713569]; VIM [HPRD, SPIKE; PMID 15383276, 16713569]
Binding partners, no direction known: ZHX1 [HPRD, SPIKE; PMID 15383276, 16713569]

Intercellular roles and location: intracellular
NetPath pathways: Androgen receptor (AR)
SignaLink pathways: JAK/STAT; TGF

Target: PIAS4
Identifier: Q8N2W9
Protein name: E3 SUMO-protein ligase PIAS4